HS3ST1: pathway-derived functional interactions
Reactome functional interaction network. Organism: Homo sapiens.

HS3ST1 acts on [catalysis] AGRN, GPC1, GPC2, GPC3, GPC4, GPC5, GPC6, HSPG2, SDC1, SDC2, SDC3, SDC4.